NSF: innate immunity interactions
Curated in InnateDB. Organism: Homo sapiens.

- ADRB2 interacts with NSF (physical association). coimmunoprecipitation, epithelial cell, embryonic kidney cell line, PMID 23798571; affinity chromatography technology, PMID 23798571
- APP interacts with NSF (physical association). coimmunoprecipitation, brain, PMID 16049941